PRINS (Homo sapiens): relations recorded in Comparative Toxicogenomics Database
This database curates links between chemicals and genes. Its gene-to-gene pairs are inferred by rule, often only because both genes are linked to the same chemical, so the cited papers may not show a direct effect.

PRINS has its expression controlled by INS [PMID 28628672].
PRINS is affected by 3-isobutyl-1-methyl-7H-xanthine [PMID 28628672]; 4,4'-sulfonyldiphenol [PMID 28628672]; aflatoxin B1 [PMID 27153756]; benzo[a]pyrene [PMID 26238291]; benzo[a]pyrene diol epoxide I [PMID 26238291]; bisphenol A [PMID 28628672]; butanal [PMID 26079696]; dexamethasone [PMID 28628672]; indometacin [PMID 28628672]; versicolorin A [PMID 32106047].